2-Hydroxyglutaryl-CoA (cpd01957) in ModelSEED biochemistry

formula C26H37N7O20P3S, charge -5, mass 893.0; SMILES CC(C)(COP(=O)([O-])OP(=O)([O-])OC[C@H]1O[C@@H](n2cnc3c(N)ncnc32)[C@H](O)[C@@H]1OP(=O)([O-])[O-])[C@@H](O)C(=O)NCCC(=O)NCCSC(=O)C(O)CCC(=O)[O-]; InChIKey ITRSBJZNLOYNNR-RMNRSTNRSA-I

Synonyms: (R)-2-hydroxyglutaryl-CoA; 2-hydroxyglutaroyl-CoA

KEGG C03058; MetaCyc 2-HYDROXYGLUTARYL-COA; ChEBI 132946, 78628

Formed in:
- H2O + Glutaconyl-1-CoA <=> 2-Hydroxyglutaryl-CoA (rxn02768, EC 4.2.1.-, 4.2.1.167)
- Acetyl-CoA + 2-Hydroxyglutarate <=> Acetate + 2-Hydroxyglutaryl-CoA (rxn02810, EC 2.8.3.12)
- Acetyl-CoA + (R)-2-Hydroxyglutarate <=> Acetate + 2-Hydroxyglutaryl-CoA (rxn15438, EC 2.8.3.12)
- Acetyl-CoA + (S)-2-Hydroxyglutarate <=> Acetate + 2-Hydroxyglutaryl-CoA (rxn15439, EC 2.8.3.12)
- H2O + 2 H+ + 5-oxo-2-furoyl-CoA <=> 2-Hydroxyglutaryl-CoA (rxn23381)
Consumed in:
- 2-Hydroxyglutaryl-CoA => 2 H+ + 2-oxoglutaryl-CoA (rxn23382)